One subsystem of Published model iCR744, a genome-scale metabolic model of an organism that the file does not name: 1 reaction and 1 gene.
The model file names no subsystems; reactions are grouped by the subsystem or pathway that their identifiers have in BiGG, VMH, KEGG or MetaCyc, so a group may be only a fragment of its pathway.

- atp + h2o + seln => amp + pi + selnp in the cytoplasm. Selenophosphate synthase (EC 2.7.9.3), encoded by Rfer_2844.

Subsystem: Selenoamino acid metabolism